Automatic matches of the figure's words to Homo sapiens gene names (unchecked): RASSF1, MST1, BAD, KRAS, GIP, TIAM1

Caption: KRAS downstream signaling activation cross-talk with apoptosis pathways regulation. KRAS can modulate apoptosis, through the regulation of the downstream effector pathways, which mainly results in cell survival, especially through the activation of PI3K pathway. After, KRAS activates PI3K and AKT: the last protein leads to the inhibition of Bad, a pro-apoptotic protein of the Bcl-2 family, preventing the inhibition of the anti-apoptotic proteins Bcl-2 and Bcl-xL. Furthermore, PI3K can activate Rac, which consequently activates the transcription factor NF-kB, involved in the production of survival signals, as NF-kB promotes the transcription of several anti-apoptotic genes, including inhibitors of apoptotic proteins (IAPs). In addition, Rac can lead to the activation of NF-kB through Tiam 1, as also AKT can phosphorylate and activate IKK, thus stimulating NF-kB. Additionally, the induction of MAPK pathway contributes to the control of apoptosis, through MEK activity. Thus, KRAS leads to the downregulation of Par-4, a pro-apoptotic protein, and the expression level of several proteins that belong to Bcl-2 family is regulated. This includes the downregulation of Bim, a pro-apoptotic member, and the upregulation of the anti-apoptotic proteins Bcl-2, Bcl-xL and Mcl-1. In contrast, KRAS can engage pro-apoptotic signaling pathways, through the activation of RASSF1/Nore 1/Mst1 complex, stimulating caspase-3 activation.
Paper: Crucial Role of Oncogenic KRAS Mutations in Apoptosis and Autophagy Regulation: Therapeutic Implications. Anabela Ferreira, et al. Cells. 2022 Jul;11(14):2183. PMC9319879, F2
Pathway figure: Crucial Role of Oncogenic KRAS Mutations in Apoptosis and Autophagy Regulation: Therapeutic Implications
